Pathway: glycolate biosynthesis
Organism: Shigella sonnei (strain Ss046)

Class: Organic acid metabolism

Sub-pathway: glycolate from 2-phosphoglycolate
Step 1 of 1: Phosphoglycolate phosphatase, gene SSON_3516, UniProt Q3YWN8, EC 3.1.3.18
  2-phosphoglycolate + H2O = glycolate + phosphate [RHEA:14369]
  Cofactors: Mg(2+), chloride
  Function: Specifically catalyzes the dephosphorylation of 2-phosphoglycolate. Is involved in the dissimilation of the intracellular 2-phosphoglycolate formed during the DNA repair of 3'-phosphoglycolate ends, a major class of DNA lesions induced by oxidative stress.
  Evidence for the pathway: by sequence model
